Pathway figure: Pectin oligosaccharides (POS) downregulates the expression of nuclear factor-kappa B (NFKB) and COX-2 by binding toll-like receptor 4 (TLR4)
Paper: Pectin Oligosaccharides Ameliorate Colon Cancer by Regulating Oxidative Stress- and Inflammation-Activated Signaling Pathways. Haidong Tan, et al. Front Immunol. 2018;9:1504. PMC6036268, F6
Possible Homo sapiens genes, matched automatically to the figure's text: TLR4, TLR2, TLR3, TLR5, MAL, MYD88, TBK1, IRAK1, TNF

Caption: Pectin oligosaccharides (POS) downregulates the expression of nuclear factor-kappa B (NF-κB) and COX-2 by binding toll-like receptor 4 (TLR4). The binding between TLR4 and POS activates NF-κB and COX-2 signaling pathway, which is associated with inflammatory activities.
